Organism: Pectobacterium carotovorum subsp. carotovorum (strain PC1)

Sub-pathway: 3-deoxy-D-manno-octulosonate from D-ribulose 5-phosphate
Step 2 of 3: 2-dehydro-3-deoxyphosphooctonate aldolase, gene kdsA (PC1_2110), UniProt C6DHX7, EC 2.5.1.55
  D-arabinose 5-phosphate + phosphoenolpyruvate + H2O = 3-deoxy-alpha-D-manno-2-octulosonate-8-phosphate + phosphate [RHEA:14053]
  Location: Cytoplasm
  Evidence for the pathway: by sequence model

Pathway: 3-deoxy-D-manno-octulosonate biosynthesis (carbohydrate biosynthesis) in Pectobacterium carotovorum subsp. carotovorum (strain PC1).
